# (Z)-4-hydroxyphenylacetaldehyde-oxime,NADPH:oxygen oxidoreductase (adding cysteine)
KEGG reaction R08659

Equation:
(Z)-4-Hydroxyphenylacetaldehyde oxime + Oxygen + NADPH + L-Cysteine + H+ <=> S-(Hydroxyphenylacetothiohydroximoyl)-L-cysteine + NADP+ + 2 H2O

Compounds:
- H2O (C00001, H2O)
- NADPH (C00005, C21H30N7O17P3)
- NADP+ (C00006, C21H29N7O17P3)
- Oxygen (C00007, O2)
- H+ (C00080, H)
- L-Cysteine (C00097, C3H7NO2S)
- (Z)-4-Hydroxyphenylacetaldoxime (C04353, C8H9NO2)
- S-(Hydroxyphenylacetothiohydroximoyl)-L-cysteine (C17238, C11H14N2O4S)

Substrate-product pairs:
- NADPH / NADP+ (RC00001)
- L-Cysteine / S-(Hydroxyphenylacetothiohydroximoyl)-L-cysteine (RC01705)
- (Z)-4-Hydroxyphenylacetaldoxime / S-(Hydroxyphenylacetothiohydroximoyl)-L-cysteine (RC02210)

Enzymes:
- (EC 1.14.-.-)

Orthologs:
- aromatic aldoxime N-monooxygenase (CYP83B1, K11818): Arabidopsis CYP83B1

Comment:
- multi-step reaction (similar to R08168, R08607+R08608)
